iECSF_1327: Methylglyoxal Metabolism
Organism: Escherichia coli SE15
9 reactions and 8 genes.

- Aminoacetone + H2O + O2 -> Hydrogen peroxide + Methylglyoxal + Ammonium in the cytosol. Aminoacetone:oxygen oxidoreductase(deaminating)(flavin-containing) (EC 1.4.3.4, 1.4.3.21, 1.4.3.6), no gene assigned. Rhea 28187, 28189; KEGG R02529; MetaNetX MNXR95149.
- H+ + Methylglyoxal + NADPH -> Acetol cytosol + NADP+ in the cytosol. Aldose reductase (methylglyoxal) (EC 1.1.1.-), encoded by ECSF_2841 or ECSF_0217 or ECSF_1642 or ECSF_2831. Rhea 27986, 27988; KEGG R02528; MetaNetX MNXR95788.
- H2O + Methylglyoxal -> H+ + D-Lactate in the cytosol. Glyoxalase III (EC 4.2.1.130), no gene assigned. Rhea 27757, 27755; KEGG R09796; MetaNetX MNXR100354.
- H+ + Methylglyoxal + NADH -> D-Lactaldehyde + NAD+ in the cytosol. D-Lactaldehyde:NAD+ 1-oxidoreductase (EC 1.1.1.79, 1.1.1.78), encoded by ECSF_3807. Rhea 24531, 24529; KEGG R02527; MetaNetX MNXR101008.
- H+ + D-Lactaldehyde + NADH <-> (R)-Propane-1,2-diol + NAD+ in the cytosol. Lacaldehyde reductase (R-propane-1,2-diol forming) (EC 1.1.1.77), no gene assigned. Rhea 23872, 23874; KEGG R03080; MetaNetX MNXR95713.
- H+ + Methylglyoxal + NADPH -> L-Lactaldehyde + NADP+ in the cytosol. L-Lactaldehyde:NADP+ 1-oxidoreductase (EC 1.1.1.283, 1.2.1.49), no gene assigned. Rhea 21750, 21749; KEGG R02260; MetaNetX MNXR101010.
- Reduced glutathione + Methylglyoxal -> (R)-S-Lactoylglutathione in the cytosol. Lactoylglutathione lyase (EC 4.4.1.5), encoded by ECSF_1514. Rhea 19071, 19072; KEGG R02530; MetaNetX MNXR100355.
- H2O + (R)-S-Lactoylglutathione -> Reduced glutathione + H+ + D-Lactate in the cytosol. Hydroxyacylglutathione hydrolase (EC 3.1.2.6), encoded by ECSF_0222. Rhea 25246, 25247; KEGG R01736; MetaNetX MNXR100353.
- Dihydroxyacetone phosphate -> Methylglyoxal + Phosphate in the cytosol. Methylglyoxal synthase (EC 4.2.3.3), encoded by ECSF_0877. Rhea 17939, 17938; KEGG R01016; MetaNetX MNXR101551.